asnovolin K (cpd39356) in ModelSEED biochemistry

formula C26H36O6, charge 0; SMILES COC(=O)C1=C(C)[C@@]2(C)C[C@]3(OC2=C(C)C1=O)[C@@H](C)CC[C@H]1C(C)(C)OC(=O)CC[C@@]13C; InChIKey YQWBCSIREWBSHS-MNKLQMRISA-N

Synonyms: methyl (2S,3aR,5a'S,7'S,9a'R)-1',1',3a,4,5a',7,7'-heptamethyl-3',6-dioxo-3',3a,4',5',5a',6,7',8',9',9a'-decahydro-1'H,3H-spiro[[1]benzofuran-2,6'-[2]benzoxepine]-5-carboxylate

ChEBI 167685

Formed in:
- S-Adenosyl-L-methionine + asnovolin I <=> S-Adenosyl-homocysteine + asnovolin K (rxn56230)
Consumed in:
- 2 H+ + Donor-H2 + asnovolin K <=> Sulfur-Acceptors + asnovolin A (rxn56231)